4-(5-benzo(1,3)dioxol-5-yl-4-pyridin-2-yl-1H-imidazol-2-yl)benzamide (part 70 of 119)
Homo sapiens, Comparative Toxicogenomics Database, MeSH C459179

- [NOG protein co-treated with Phenylmercuric Acetate co-treated with dorsomorphin co-treated with 4-(5-benzo(1,3)dioxol-5-yl-4-pyridin-2-yl-1H-imidazol-2-yl)benzamide] results in decreased expression of NCALD mRNA (PMID 27188386)
- [NOG protein co-treated with trichostatin A co-treated with dorsomorphin co-treated with 4-(5-benzo(1,3)dioxol-5-yl-4-pyridin-2-yl-1H-imidazol-2-yl)benzamide] results in decreased expression of NCALD mRNA (PMID 27188386)
- [NOG protein co-treated with Valproic Acid co-treated with dorsomorphin co-treated with 4-(5-benzo(1,3)dioxol-5-yl-4-pyridin-2-yl-1H-imidazol-2-yl)benzamide] results in decreased expression of NCALD mRNA (PMID 27188386)
- [NOG protein co-treated with mercuric bromide co-treated with dorsomorphin co-treated with 4-(5-benzo(1,3)dioxol-5-yl-4-pyridin-2-yl-1H-imidazol-2-yl)benzamide] results in decreased expression of NCAM1 mRNA (PMID 27188386)
- [NOG protein co-treated with p-Chloromercuribenzoic Acid co-treated with dorsomorphin co-treated with 4-(5-benzo(1,3)dioxol-5-yl-4-pyridin-2-yl-1H-imidazol-2-yl)benzamide] results in decreased expression of NCAM1 mRNA (PMID 27188386)
- [NOG protein co-treated with trichostatin A co-treated with dorsomorphin co-treated with 4-(5-benzo(1,3)dioxol-5-yl-4-pyridin-2-yl-1H-imidazol-2-yl)benzamide] results in increased expression of NCAM1 mRNA (PMID 27188386)
- [NOG protein co-treated with Valproic Acid co-treated with dorsomorphin co-treated with 4-(5-benzo(1,3)dioxol-5-yl-4-pyridin-2-yl-1H-imidazol-2-yl)benzamide] results in increased expression of NCAM1 mRNA (PMID 27188386)
- [NOG protein co-treated with Valproic Acid co-treated with dorsomorphin co-treated with 4-(5-benzo(1,3)dioxol-5-yl-4-pyridin-2-yl-1H-imidazol-2-yl)benzamide] results in increased expression of NCAM2 mRNA (PMID 27188386)
- [NOG protein co-treated with mercuric bromide co-treated with dorsomorphin co-treated with 4-(5-benzo(1,3)dioxol-5-yl-4-pyridin-2-yl-1H-imidazol-2-yl)benzamide] results in decreased expression of NCAN mRNA (PMID 27188386)
- [NOG protein co-treated with p-Chloromercuribenzoic Acid co-treated with dorsomorphin co-treated with 4-(5-benzo(1,3)dioxol-5-yl-4-pyridin-2-yl-1H-imidazol-2-yl)benzamide] results in decreased expression of NCAN mRNA (PMID 27188386)
- [NOG protein co-treated with Phenylmercuric Acetate co-treated with dorsomorphin co-treated with 4-(5-benzo(1,3)dioxol-5-yl-4-pyridin-2-yl-1H-imidazol-2-yl)benzamide] results in decreased expression of NCAN mRNA (PMID 27188386)
- [NOG protein co-treated with trichostatin A co-treated with dorsomorphin co-treated with 4-(5-benzo(1,3)dioxol-5-yl-4-pyridin-2-yl-1H-imidazol-2-yl)benzamide] results in decreased expression of NCAN mRNA (PMID 27188386)
- [NOG protein co-treated with Valproic Acid co-treated with dorsomorphin co-treated with 4-(5-benzo(1,3)dioxol-5-yl-4-pyridin-2-yl-1H-imidazol-2-yl)benzamide] results in decreased expression of NCAN mRNA (PMID 27188386)
- [NOG protein co-treated with Phenylmercuric Acetate co-treated with dorsomorphin co-treated with 4-(5-benzo(1,3)dioxol-5-yl-4-pyridin-2-yl-1H-imidazol-2-yl)benzamide] results in decreased expression of NCAPD2 mRNA (PMID 27188386)
- [NOG protein co-treated with trichostatin A co-treated with dorsomorphin co-treated with 4-(5-benzo(1,3)dioxol-5-yl-4-pyridin-2-yl-1H-imidazol-2-yl)benzamide] results in decreased expression of NCAPD2 mRNA (PMID 27188386)
- [NOG protein co-treated with Phenylmercuric Acetate co-treated with dorsomorphin co-treated with 4-(5-benzo(1,3)dioxol-5-yl-4-pyridin-2-yl-1H-imidazol-2-yl)benzamide] results in decreased expression of NCAPH mRNA (PMID 27188386)
- [NOG protein co-treated with trichostatin A co-treated with dorsomorphin co-treated with 4-(5-benzo(1,3)dioxol-5-yl-4-pyridin-2-yl-1H-imidazol-2-yl)benzamide] results in increased expression of NCBP2 mRNA (PMID 27188386)
- [NOG protein co-treated with entinostat co-treated with dorsomorphin co-treated with 4-(5-benzo(1,3)dioxol-5-yl-4-pyridin-2-yl-1H-imidazol-2-yl)benzamide] results in increased expression of NCLN mRNA (PMID 27188386)
- [NOG protein co-treated with Phenylmercuric Acetate co-treated with dorsomorphin co-treated with 4-(5-benzo(1,3)dioxol-5-yl-4-pyridin-2-yl-1H-imidazol-2-yl)benzamide] results in increased expression of NCLN mRNA (PMID 27188386)
- [NOG protein co-treated with Phenylmercuric Acetate co-treated with dorsomorphin co-treated with 4-(5-benzo(1,3)dioxol-5-yl-4-pyridin-2-yl-1H-imidazol-2-yl)benzamide] results in decreased expression of NCOA3 mRNA (PMID 27188386)
- [NOG protein co-treated with trichostatin A co-treated with dorsomorphin co-treated with 4-(5-benzo(1,3)dioxol-5-yl-4-pyridin-2-yl-1H-imidazol-2-yl)benzamide] results in decreased expression of NCOA3 mRNA (PMID 27188386)
- [NOG protein co-treated with Valproic Acid co-treated with dorsomorphin co-treated with 4-(5-benzo(1,3)dioxol-5-yl-4-pyridin-2-yl-1H-imidazol-2-yl)benzamide] results in decreased expression of NCOA3 mRNA (PMID 27188386)
- [NOG protein co-treated with entinostat co-treated with dorsomorphin co-treated with 4-(5-benzo(1,3)dioxol-5-yl-4-pyridin-2-yl-1H-imidazol-2-yl)benzamide] results in decreased expression of NCOA7 mRNA (PMID 27188386)
- [NOG protein co-treated with mercuric bromide co-treated with dorsomorphin co-treated with 4-(5-benzo(1,3)dioxol-5-yl-4-pyridin-2-yl-1H-imidazol-2-yl)benzamide] results in decreased expression of NCOA7 mRNA (PMID 27188386)
- [NOG protein co-treated with Panobinostat co-treated with dorsomorphin co-treated with 4-(5-benzo(1,3)dioxol-5-yl-4-pyridin-2-yl-1H-imidazol-2-yl)benzamide] results in decreased expression of NCOA7 mRNA (PMID 27188386)
- [NOG protein co-treated with p-Chloromercuribenzoic Acid co-treated with dorsomorphin co-treated with 4-(5-benzo(1,3)dioxol-5-yl-4-pyridin-2-yl-1H-imidazol-2-yl)benzamide] results in decreased expression of NCOA7 mRNA (PMID 27188386)
- [NOG protein co-treated with Phenylmercuric Acetate co-treated with dorsomorphin co-treated with 4-(5-benzo(1,3)dioxol-5-yl-4-pyridin-2-yl-1H-imidazol-2-yl)benzamide] results in decreased expression of NCOA7 mRNA (PMID 27188386)
- [NOG protein co-treated with trichostatin A co-treated with dorsomorphin co-treated with 4-(5-benzo(1,3)dioxol-5-yl-4-pyridin-2-yl-1H-imidazol-2-yl)benzamide] results in increased expression of NCOA7 mRNA (PMID 27188386)
- [NOG protein co-treated with Valproic Acid co-treated with dorsomorphin co-treated with 4-(5-benzo(1,3)dioxol-5-yl-4-pyridin-2-yl-1H-imidazol-2-yl)benzamide] results in increased expression of NCOA7 mRNA (PMID 27188386)
- [NOG protein co-treated with methylmercuric chloride co-treated with dorsomorphin co-treated with 4-(5-benzo(1,3)dioxol-5-yl-4-pyridin-2-yl-1H-imidazol-2-yl)benzamide] results in increased expression of NCOR2 mRNA (PMID 27188386)
- [NOG protein co-treated with Valproic Acid co-treated with dorsomorphin co-treated with 4-(5-benzo(1,3)dioxol-5-yl-4-pyridin-2-yl-1H-imidazol-2-yl)benzamide] results in increased expression of NDC1 mRNA (PMID 27188386)
- [NOG protein co-treated with trichostatin A co-treated with dorsomorphin co-treated with 4-(5-benzo(1,3)dioxol-5-yl-4-pyridin-2-yl-1H-imidazol-2-yl)benzamide] results in decreased expression of NDC80 mRNA (PMID 27188386)
- [NOG protein co-treated with Phenylmercuric Acetate co-treated with dorsomorphin co-treated with 4-(5-benzo(1,3)dioxol-5-yl-4-pyridin-2-yl-1H-imidazol-2-yl)benzamide] results in decreased expression of NDE1 mRNA (PMID 27188386)
- [NOG protein co-treated with Phenylmercuric Acetate co-treated with dorsomorphin co-treated with 4-(5-benzo(1,3)dioxol-5-yl-4-pyridin-2-yl-1H-imidazol-2-yl)benzamide] results in increased expression of NDFIP1 mRNA (PMID 27188386)
- [NOG protein co-treated with mercuric bromide co-treated with dorsomorphin co-treated with 4-(5-benzo(1,3)dioxol-5-yl-4-pyridin-2-yl-1H-imidazol-2-yl)benzamide] results in increased expression of NDFIP2 mRNA (PMID 27188386)
- [NOG protein co-treated with Phenylmercuric Acetate co-treated with dorsomorphin co-treated with 4-(5-benzo(1,3)dioxol-5-yl-4-pyridin-2-yl-1H-imidazol-2-yl)benzamide] results in increased expression of NDFIP2 mRNA (PMID 27188386)
- [NOG protein co-treated with Valproic Acid co-treated with dorsomorphin co-treated with 4-(5-benzo(1,3)dioxol-5-yl-4-pyridin-2-yl-1H-imidazol-2-yl)benzamide] results in increased expression of NDNF mRNA (PMID 27188386)
- [NOG protein co-treated with Vorinostat co-treated with dorsomorphin co-treated with 4-(5-benzo(1,3)dioxol-5-yl-4-pyridin-2-yl-1H-imidazol-2-yl)benzamide] results in decreased expression of NDNF mRNA (PMID 27188386)
- [NOG protein co-treated with belinostat co-treated with dorsomorphin co-treated with 4-(5-benzo(1,3)dioxol-5-yl-4-pyridin-2-yl-1H-imidazol-2-yl)benzamide] results in decreased expression of NDP mRNA (PMID 27188386)
- [NOG protein co-treated with entinostat co-treated with dorsomorphin co-treated with 4-(5-benzo(1,3)dioxol-5-yl-4-pyridin-2-yl-1H-imidazol-2-yl)benzamide] results in decreased expression of NDP mRNA (PMID 27188386)
- [NOG protein co-treated with mercuric bromide co-treated with dorsomorphin co-treated with 4-(5-benzo(1,3)dioxol-5-yl-4-pyridin-2-yl-1H-imidazol-2-yl)benzamide] results in decreased expression of NDP mRNA (PMID 27188386)
- [NOG protein co-treated with Panobinostat co-treated with dorsomorphin co-treated with 4-(5-benzo(1,3)dioxol-5-yl-4-pyridin-2-yl-1H-imidazol-2-yl)benzamide] results in decreased expression of NDP mRNA (PMID 27188386)
- [NOG protein co-treated with p-Chloromercuribenzoic Acid co-treated with dorsomorphin co-treated with 4-(5-benzo(1,3)dioxol-5-yl-4-pyridin-2-yl-1H-imidazol-2-yl)benzamide] results in decreased expression of NDP mRNA (PMID 27188386)
- [NOG protein co-treated with Phenylmercuric Acetate co-treated with dorsomorphin co-treated with 4-(5-benzo(1,3)dioxol-5-yl-4-pyridin-2-yl-1H-imidazol-2-yl)benzamide] results in decreased expression of NDP mRNA (PMID 27188386)
- [NOG protein co-treated with Phenylmercuric Acetate co-treated with dorsomorphin co-treated with 4-(5-benzo(1,3)dioxol-5-yl-4-pyridin-2-yl-1H-imidazol-2-yl)benzamide] results in increased expression of NDRG1 mRNA (PMID 27188386)
- [NOG protein co-treated with Mercuric Chloride co-treated with dorsomorphin co-treated with 4-(5-benzo(1,3)dioxol-5-yl-4-pyridin-2-yl-1H-imidazol-2-yl)benzamide] results in increased expression of NDRG3 mRNA (PMID 27188386)
- [NOG protein co-treated with Valproic Acid co-treated with dorsomorphin co-treated with 4-(5-benzo(1,3)dioxol-5-yl-4-pyridin-2-yl-1H-imidazol-2-yl)benzamide] results in increased expression of NDRG4 mRNA (PMID 27188386)
- [NOG protein co-treated with mercuric bromide co-treated with dorsomorphin co-treated with 4-(5-benzo(1,3)dioxol-5-yl-4-pyridin-2-yl-1H-imidazol-2-yl)benzamide] results in increased expression of NDST4 mRNA (PMID 27188386)
- [NOG protein co-treated with Phenylmercuric Acetate co-treated with dorsomorphin co-treated with 4-(5-benzo(1,3)dioxol-5-yl-4-pyridin-2-yl-1H-imidazol-2-yl)benzamide] results in increased expression of NDST4 mRNA (PMID 27188386)
- [NOG protein co-treated with Valproic Acid co-treated with dorsomorphin co-treated with 4-(5-benzo(1,3)dioxol-5-yl-4-pyridin-2-yl-1H-imidazol-2-yl)benzamide] results in decreased expression of NDUFA2 mRNA (PMID 27188386)
- [NOG protein co-treated with entinostat co-treated with dorsomorphin co-treated with 4-(5-benzo(1,3)dioxol-5-yl-4-pyridin-2-yl-1H-imidazol-2-yl)benzamide] results in increased expression of NDUFAF7 mRNA (PMID 27188386)
- [NOG protein co-treated with Phenylmercuric Acetate co-treated with dorsomorphin co-treated with 4-(5-benzo(1,3)dioxol-5-yl-4-pyridin-2-yl-1H-imidazol-2-yl)benzamide] results in increased expression of NDUFAF8 mRNA (PMID 27188386)
- [NOG protein co-treated with entinostat co-treated with dorsomorphin co-treated with 4-(5-benzo(1,3)dioxol-5-yl-4-pyridin-2-yl-1H-imidazol-2-yl)benzamide] results in decreased expression of NDUFB1 mRNA (PMID 27188386)
- [NOG protein co-treated with mercuric bromide co-treated with dorsomorphin co-treated with 4-(5-benzo(1,3)dioxol-5-yl-4-pyridin-2-yl-1H-imidazol-2-yl)benzamide] results in decreased expression of NDUFB1 mRNA (PMID 27188386)
- [NOG protein co-treated with Panobinostat co-treated with dorsomorphin co-treated with 4-(5-benzo(1,3)dioxol-5-yl-4-pyridin-2-yl-1H-imidazol-2-yl)benzamide] results in decreased expression of NDUFB1 mRNA (PMID 27188386)
- [NOG protein co-treated with p-Chloromercuribenzoic Acid co-treated with dorsomorphin co-treated with 4-(5-benzo(1,3)dioxol-5-yl-4-pyridin-2-yl-1H-imidazol-2-yl)benzamide] results in decreased expression of NDUFB1 mRNA (PMID 27188386)
- [NOG protein co-treated with Phenylmercuric Acetate co-treated with dorsomorphin co-treated with 4-(5-benzo(1,3)dioxol-5-yl-4-pyridin-2-yl-1H-imidazol-2-yl)benzamide] results in decreased expression of NDUFB1 mRNA (PMID 27188386)
- [NOG protein co-treated with belinostat co-treated with dorsomorphin co-treated with 4-(5-benzo(1,3)dioxol-5-yl-4-pyridin-2-yl-1H-imidazol-2-yl)benzamide] results in increased expression of NEAT1 mRNA (PMID 27188386)
- [NOG protein co-treated with entinostat co-treated with dorsomorphin co-treated with 4-(5-benzo(1,3)dioxol-5-yl-4-pyridin-2-yl-1H-imidazol-2-yl)benzamide] results in increased expression of NEAT1 mRNA (PMID 27188386)
- [NOG protein co-treated with mercuric bromide co-treated with dorsomorphin co-treated with 4-(5-benzo(1,3)dioxol-5-yl-4-pyridin-2-yl-1H-imidazol-2-yl)benzamide] results in increased expression of NEAT1 mRNA (PMID 27188386)
- [NOG protein co-treated with methylmercuric chloride co-treated with dorsomorphin co-treated with 4-(5-benzo(1,3)dioxol-5-yl-4-pyridin-2-yl-1H-imidazol-2-yl)benzamide] results in increased expression of NEAT1 mRNA (PMID 27188386)
- [NOG protein co-treated with Panobinostat co-treated with dorsomorphin co-treated with 4-(5-benzo(1,3)dioxol-5-yl-4-pyridin-2-yl-1H-imidazol-2-yl)benzamide] results in increased expression of NEAT1 mRNA (PMID 27188386)
- [NOG protein co-treated with p-Chloromercuribenzoic Acid co-treated with dorsomorphin co-treated with 4-(5-benzo(1,3)dioxol-5-yl-4-pyridin-2-yl-1H-imidazol-2-yl)benzamide] results in increased expression of NEAT1 mRNA (PMID 27188386)
- [NOG protein co-treated with Phenylmercuric Acetate co-treated with dorsomorphin co-treated with 4-(5-benzo(1,3)dioxol-5-yl-4-pyridin-2-yl-1H-imidazol-2-yl)benzamide] results in increased expression of NEAT1 mRNA (PMID 27188386)
- [NOG protein co-treated with trichostatin A co-treated with dorsomorphin co-treated with 4-(5-benzo(1,3)dioxol-5-yl-4-pyridin-2-yl-1H-imidazol-2-yl)benzamide] results in increased expression of NEAT1 mRNA (PMID 27188386)
- [NOG protein co-treated with Valproic Acid co-treated with dorsomorphin co-treated with 4-(5-benzo(1,3)dioxol-5-yl-4-pyridin-2-yl-1H-imidazol-2-yl)benzamide] results in increased expression of NEAT1 mRNA (PMID 27188386)
- [NOG protein co-treated with Valproic Acid co-treated with dorsomorphin co-treated with 4-(5-benzo(1,3)dioxol-5-yl-4-pyridin-2-yl-1H-imidazol-2-yl)benzamide] results in increased expression of NEB mRNA (PMID 27188386)
- [NOG protein co-treated with p-Chloromercuribenzoic Acid co-treated with dorsomorphin co-treated with 4-(5-benzo(1,3)dioxol-5-yl-4-pyridin-2-yl-1H-imidazol-2-yl)benzamide] results in increased expression of NEBL mRNA (PMID 27188386)
- [NOG protein co-treated with Vorinostat co-treated with dorsomorphin co-treated with 4-(5-benzo(1,3)dioxol-5-yl-4-pyridin-2-yl-1H-imidazol-2-yl)benzamide] results in increased expression of NEBL mRNA (PMID 27188386)
- [NOG protein co-treated with entinostat co-treated with dorsomorphin co-treated with 4-(5-benzo(1,3)dioxol-5-yl-4-pyridin-2-yl-1H-imidazol-2-yl)benzamide] results in increased expression of NECAB1 mRNA (PMID 27188386)
- [NOG protein co-treated with Valproic Acid co-treated with dorsomorphin co-treated with 4-(5-benzo(1,3)dioxol-5-yl-4-pyridin-2-yl-1H-imidazol-2-yl)benzamide] results in decreased expression of NECTIN2 mRNA (PMID 27188386)
- [NOG protein co-treated with Valproic Acid co-treated with dorsomorphin co-treated with 4-(5-benzo(1,3)dioxol-5-yl-4-pyridin-2-yl-1H-imidazol-2-yl)benzamide] results in increased expression of NECTIN3 mRNA (PMID 27188386)
- [NOG protein co-treated with mercuric bromide co-treated with dorsomorphin co-treated with 4-(5-benzo(1,3)dioxol-5-yl-4-pyridin-2-yl-1H-imidazol-2-yl)benzamide] results in increased expression of NECTIN4 mRNA (PMID 27188386)
- [NOG protein co-treated with p-Chloromercuribenzoic Acid co-treated with dorsomorphin co-treated with 4-(5-benzo(1,3)dioxol-5-yl-4-pyridin-2-yl-1H-imidazol-2-yl)benzamide] results in increased expression of NECTIN4 mRNA (PMID 27188386)
- [NOG protein co-treated with Phenylmercuric Acetate co-treated with dorsomorphin co-treated with 4-(5-benzo(1,3)dioxol-5-yl-4-pyridin-2-yl-1H-imidazol-2-yl)benzamide] results in increased expression of NECTIN4 mRNA (PMID 27188386)
- [NOG protein co-treated with Phenylmercuric Acetate co-treated with dorsomorphin co-treated with 4-(5-benzo(1,3)dioxol-5-yl-4-pyridin-2-yl-1H-imidazol-2-yl)benzamide] results in increased expression of NEDD4 mRNA (PMID 27188386)
- [NOG protein co-treated with Phenylmercuric Acetate co-treated with dorsomorphin co-treated with 4-(5-benzo(1,3)dioxol-5-yl-4-pyridin-2-yl-1H-imidazol-2-yl)benzamide] results in increased expression of NEDD4L mRNA (PMID 27188386)
- [NOG protein co-treated with trichostatin A co-treated with dorsomorphin co-treated with 4-(5-benzo(1,3)dioxol-5-yl-4-pyridin-2-yl-1H-imidazol-2-yl)benzamide] results in increased expression of NEDD4L mRNA (PMID 27188386)
- [NOG protein co-treated with Valproic Acid co-treated with dorsomorphin co-treated with 4-(5-benzo(1,3)dioxol-5-yl-4-pyridin-2-yl-1H-imidazol-2-yl)benzamide] results in increased expression of NEDD4L mRNA (PMID 27188386)
- [NOG protein co-treated with entinostat co-treated with dorsomorphin co-treated with 4-(5-benzo(1,3)dioxol-5-yl-4-pyridin-2-yl-1H-imidazol-2-yl)benzamide] results in decreased expression of NEDD9 mRNA (PMID 27188386)
- [NOG protein co-treated with methylmercuric chloride co-treated with dorsomorphin co-treated with 4-(5-benzo(1,3)dioxol-5-yl-4-pyridin-2-yl-1H-imidazol-2-yl)benzamide] results in increased expression of NEDD9 mRNA (PMID 27188386)
- [NOG protein co-treated with Phenylmercuric Acetate co-treated with dorsomorphin co-treated with 4-(5-benzo(1,3)dioxol-5-yl-4-pyridin-2-yl-1H-imidazol-2-yl)benzamide] results in increased expression of NEDD9 mRNA (PMID 27188386)
- [NOG protein co-treated with mercuric bromide co-treated with dorsomorphin co-treated with 4-(5-benzo(1,3)dioxol-5-yl-4-pyridin-2-yl-1H-imidazol-2-yl)benzamide] results in decreased expression of NEFH mRNA (PMID 27188386)
- [NOG protein co-treated with Phenylmercuric Acetate co-treated with dorsomorphin co-treated with 4-(5-benzo(1,3)dioxol-5-yl-4-pyridin-2-yl-1H-imidazol-2-yl)benzamide] results in decreased expression of NEFH mRNA (PMID 27188386)
- [NOG protein co-treated with Valproic Acid co-treated with dorsomorphin co-treated with 4-(5-benzo(1,3)dioxol-5-yl-4-pyridin-2-yl-1H-imidazol-2-yl)benzamide] results in increased expression of NEFH mRNA (PMID 27188386)
- [NOG protein co-treated with entinostat co-treated with dorsomorphin co-treated with 4-(5-benzo(1,3)dioxol-5-yl-4-pyridin-2-yl-1H-imidazol-2-yl)benzamide] results in increased expression of NEFL mRNA (PMID 27188386)
- [NOG protein co-treated with mercuric bromide co-treated with dorsomorphin co-treated with 4-(5-benzo(1,3)dioxol-5-yl-4-pyridin-2-yl-1H-imidazol-2-yl)benzamide] results in increased expression of NEFL mRNA (PMID 27188386)
- [NOG protein co-treated with Panobinostat co-treated with dorsomorphin co-treated with 4-(5-benzo(1,3)dioxol-5-yl-4-pyridin-2-yl-1H-imidazol-2-yl)benzamide] results in increased expression of NEFL mRNA (PMID 27188386)
- [NOG protein co-treated with Phenylmercuric Acetate co-treated with dorsomorphin co-treated with 4-(5-benzo(1,3)dioxol-5-yl-4-pyridin-2-yl-1H-imidazol-2-yl)benzamide] results in increased expression of NEFL mRNA (PMID 27188386)
- [NOG protein co-treated with trichostatin A co-treated with dorsomorphin co-treated with 4-(5-benzo(1,3)dioxol-5-yl-4-pyridin-2-yl-1H-imidazol-2-yl)benzamide] results in increased expression of NEFL mRNA (PMID 27188386)
- [NOG protein co-treated with Valproic Acid co-treated with dorsomorphin co-treated with 4-(5-benzo(1,3)dioxol-5-yl-4-pyridin-2-yl-1H-imidazol-2-yl)benzamide] results in increased expression of NEFL mRNA (PMID 27188386)
- [NOG protein co-treated with mercuric bromide co-treated with dorsomorphin co-treated with 4-(5-benzo(1,3)dioxol-5-yl-4-pyridin-2-yl-1H-imidazol-2-yl)benzamide] results in increased expression of NEFM mRNA (PMID 27188386)
- [NOG protein co-treated with Panobinostat co-treated with dorsomorphin co-treated with 4-(5-benzo(1,3)dioxol-5-yl-4-pyridin-2-yl-1H-imidazol-2-yl)benzamide] results in increased expression of NEFM mRNA (PMID 27188386)
- [NOG protein co-treated with p-Chloromercuribenzoic Acid co-treated with dorsomorphin co-treated with 4-(5-benzo(1,3)dioxol-5-yl-4-pyridin-2-yl-1H-imidazol-2-yl)benzamide] results in increased expression of NEFM mRNA (PMID 27188386)
- [NOG protein co-treated with Phenylmercuric Acetate co-treated with dorsomorphin co-treated with 4-(5-benzo(1,3)dioxol-5-yl-4-pyridin-2-yl-1H-imidazol-2-yl)benzamide] results in increased expression of NEFM mRNA (PMID 27188386)
- [NOG protein co-treated with Valproic Acid co-treated with dorsomorphin co-treated with 4-(5-benzo(1,3)dioxol-5-yl-4-pyridin-2-yl-1H-imidazol-2-yl)benzamide] results in increased expression of NEFM mRNA (PMID 27188386)
- [NOG protein co-treated with entinostat co-treated with dorsomorphin co-treated with 4-(5-benzo(1,3)dioxol-5-yl-4-pyridin-2-yl-1H-imidazol-2-yl)benzamide] results in increased expression of NEGR1 mRNA (PMID 27188386)
- [NOG protein co-treated with Phenylmercuric Acetate co-treated with dorsomorphin co-treated with 4-(5-benzo(1,3)dioxol-5-yl-4-pyridin-2-yl-1H-imidazol-2-yl)benzamide] results in decreased expression of NEGR1 mRNA (PMID 27188386)
- [NOG protein co-treated with Valproic Acid co-treated with dorsomorphin co-treated with 4-(5-benzo(1,3)dioxol-5-yl-4-pyridin-2-yl-1H-imidazol-2-yl)benzamide] results in increased expression of NEGR1 mRNA (PMID 27188386)
- [NOG protein co-treated with Vorinostat co-treated with dorsomorphin co-treated with 4-(5-benzo(1,3)dioxol-5-yl-4-pyridin-2-yl-1H-imidazol-2-yl)benzamide] results in decreased expression of NEIL1 mRNA (PMID 27188386)
- [NOG protein co-treated with mercuric bromide co-treated with dorsomorphin co-treated with 4-(5-benzo(1,3)dioxol-5-yl-4-pyridin-2-yl-1H-imidazol-2-yl)benzamide] results in decreased expression of NEIL2 mRNA (PMID 27188386)
- [NOG protein co-treated with Phenylmercuric Acetate co-treated with dorsomorphin co-treated with 4-(5-benzo(1,3)dioxol-5-yl-4-pyridin-2-yl-1H-imidazol-2-yl)benzamide] results in decreased expression of NEIL2 mRNA (PMID 27188386)
- [NOG protein co-treated with Phenylmercuric Acetate co-treated with dorsomorphin co-treated with 4-(5-benzo(1,3)dioxol-5-yl-4-pyridin-2-yl-1H-imidazol-2-yl)benzamide] results in decreased expression of NEK2 mRNA (PMID 27188386)
- [NOG protein co-treated with Phenylmercuric Acetate co-treated with dorsomorphin co-treated with 4-(5-benzo(1,3)dioxol-5-yl-4-pyridin-2-yl-1H-imidazol-2-yl)benzamide] results in increased expression of NEK6 mRNA (PMID 27188386)
- [NOG protein co-treated with Panobinostat co-treated with dorsomorphin co-treated with 4-(5-benzo(1,3)dioxol-5-yl-4-pyridin-2-yl-1H-imidazol-2-yl)benzamide] results in increased expression of NELL1 mRNA (PMID 27188386)
- [NOG protein co-treated with belinostat co-treated with dorsomorphin co-treated with 4-(5-benzo(1,3)dioxol-5-yl-4-pyridin-2-yl-1H-imidazol-2-yl)benzamide] results in decreased expression of NELL2 mRNA (PMID 27188386)
- [NOG protein co-treated with entinostat co-treated with dorsomorphin co-treated with 4-(5-benzo(1,3)dioxol-5-yl-4-pyridin-2-yl-1H-imidazol-2-yl)benzamide] results in decreased expression of NELL2 mRNA (PMID 27188386)
- [NOG protein co-treated with Panobinostat co-treated with dorsomorphin co-treated with 4-(5-benzo(1,3)dioxol-5-yl-4-pyridin-2-yl-1H-imidazol-2-yl)benzamide] results in decreased expression of NELL2 mRNA (PMID 27188386)
- [NOG protein co-treated with p-Chloromercuribenzoic Acid co-treated with dorsomorphin co-treated with 4-(5-benzo(1,3)dioxol-5-yl-4-pyridin-2-yl-1H-imidazol-2-yl)benzamide] results in decreased expression of NELL2 mRNA (PMID 27188386)
- [NOG protein co-treated with Phenylmercuric Acetate co-treated with dorsomorphin co-treated with 4-(5-benzo(1,3)dioxol-5-yl-4-pyridin-2-yl-1H-imidazol-2-yl)benzamide] results in decreased expression of NELL2 mRNA (PMID 27188386)
- [NOG protein co-treated with trichostatin A co-treated with dorsomorphin co-treated with 4-(5-benzo(1,3)dioxol-5-yl-4-pyridin-2-yl-1H-imidazol-2-yl)benzamide] results in decreased expression of NELL2 mRNA (PMID 27188386)
- [NOG protein co-treated with Valproic Acid co-treated with dorsomorphin co-treated with 4-(5-benzo(1,3)dioxol-5-yl-4-pyridin-2-yl-1H-imidazol-2-yl)benzamide] results in decreased expression of NELL2 mRNA (PMID 27188386)
- [NOG protein co-treated with Vorinostat co-treated with dorsomorphin co-treated with 4-(5-benzo(1,3)dioxol-5-yl-4-pyridin-2-yl-1H-imidazol-2-yl)benzamide] results in decreased expression of NELL2 mRNA (PMID 27188386)
- [NOG protein co-treated with Valproic Acid co-treated with dorsomorphin co-treated with 4-(5-benzo(1,3)dioxol-5-yl-4-pyridin-2-yl-1H-imidazol-2-yl)benzamide] results in increased expression of NENF mRNA (PMID 27188386)
- [NOG protein co-treated with Valproic Acid co-treated with dorsomorphin co-treated with 4-(5-benzo(1,3)dioxol-5-yl-4-pyridin-2-yl-1H-imidazol-2-yl)benzamide] results in decreased expression of NEO1 mRNA (PMID 27188386)
- [NOG protein co-treated with trichostatin A co-treated with dorsomorphin co-treated with 4-(5-benzo(1,3)dioxol-5-yl-4-pyridin-2-yl-1H-imidazol-2-yl)benzamide] results in decreased expression of NES mRNA (PMID 27188386)
- [NOG protein co-treated with Vorinostat co-treated with dorsomorphin co-treated with 4-(5-benzo(1,3)dioxol-5-yl-4-pyridin-2-yl-1H-imidazol-2-yl)benzamide] results in decreased expression of NES mRNA (PMID 27188386)
- [NOG protein co-treated with Phenylmercuric Acetate co-treated with dorsomorphin co-treated with 4-(5-benzo(1,3)dioxol-5-yl-4-pyridin-2-yl-1H-imidazol-2-yl)benzamide] results in increased expression of NETO1 mRNA (PMID 27188386)
- [NOG protein co-treated with Valproic Acid co-treated with dorsomorphin co-treated with 4-(5-benzo(1,3)dioxol-5-yl-4-pyridin-2-yl-1H-imidazol-2-yl)benzamide] results in increased expression of NETO1 mRNA (PMID 27188386)
- [NOG protein co-treated with belinostat co-treated with dorsomorphin co-treated with 4-(5-benzo(1,3)dioxol-5-yl-4-pyridin-2-yl-1H-imidazol-2-yl)benzamide] results in decreased expression of NETO2 mRNA (PMID 27188386)
- [NOG protein co-treated with Phenylmercuric Acetate co-treated with dorsomorphin co-treated with 4-(5-benzo(1,3)dioxol-5-yl-4-pyridin-2-yl-1H-imidazol-2-yl)benzamide] results in decreased expression of NEURL1B mRNA (PMID 27188386)
- [NOG protein co-treated with trichostatin A co-treated with dorsomorphin co-treated with 4-(5-benzo(1,3)dioxol-5-yl-4-pyridin-2-yl-1H-imidazol-2-yl)benzamide] results in decreased expression of NEURL1B mRNA (PMID 27188386)
- [NOG protein co-treated with Vorinostat co-treated with dorsomorphin co-treated with 4-(5-benzo(1,3)dioxol-5-yl-4-pyridin-2-yl-1H-imidazol-2-yl)benzamide] results in decreased expression of NEURL1B mRNA (PMID 27188386)
- [NOG protein co-treated with methylmercuric chloride co-treated with dorsomorphin co-treated with 4-(5-benzo(1,3)dioxol-5-yl-4-pyridin-2-yl-1H-imidazol-2-yl)benzamide] results in decreased expression of NEUROD1 mRNA (PMID 27188386)
- [Chir 99021 co-treated with 4-(5-benzo(1,3)dioxol-5-yl-4-pyridin-2-yl-1H-imidazol-2-yl)benzamide co-treated with Tretinoin] results in increased expression of NEUROG2 mRNA (PMID 31711903)
- [NOG protein co-treated with belinostat co-treated with dorsomorphin co-treated with 4-(5-benzo(1,3)dioxol-5-yl-4-pyridin-2-yl-1H-imidazol-2-yl)benzamide] results in decreased expression of NEXMIF mRNA (PMID 27188386)
- [NOG protein co-treated with mercuric bromide co-treated with dorsomorphin co-treated with 4-(5-benzo(1,3)dioxol-5-yl-4-pyridin-2-yl-1H-imidazol-2-yl)benzamide] results in decreased expression of NEXMIF mRNA (PMID 27188386)
- [NOG protein co-treated with Panobinostat co-treated with dorsomorphin co-treated with 4-(5-benzo(1,3)dioxol-5-yl-4-pyridin-2-yl-1H-imidazol-2-yl)benzamide] results in decreased expression of NEXMIF mRNA (PMID 27188386)
- [NOG protein co-treated with p-Chloromercuribenzoic Acid co-treated with dorsomorphin co-treated with 4-(5-benzo(1,3)dioxol-5-yl-4-pyridin-2-yl-1H-imidazol-2-yl)benzamide] results in decreased expression of NEXMIF mRNA (PMID 27188386)
- [NOG protein co-treated with Phenylmercuric Acetate co-treated with dorsomorphin co-treated with 4-(5-benzo(1,3)dioxol-5-yl-4-pyridin-2-yl-1H-imidazol-2-yl)benzamide] results in decreased expression of NEXMIF mRNA (PMID 27188386)
- [NOG protein co-treated with trichostatin A co-treated with dorsomorphin co-treated with 4-(5-benzo(1,3)dioxol-5-yl-4-pyridin-2-yl-1H-imidazol-2-yl)benzamide] results in decreased expression of NEXMIF mRNA (PMID 27188386)
- [NOG protein co-treated with Phenylmercuric Acetate co-treated with dorsomorphin co-treated with 4-(5-benzo(1,3)dioxol-5-yl-4-pyridin-2-yl-1H-imidazol-2-yl)benzamide] results in increased expression of NEXN mRNA (PMID 27188386)
- [NOG protein co-treated with entinostat co-treated with dorsomorphin co-treated with 4-(5-benzo(1,3)dioxol-5-yl-4-pyridin-2-yl-1H-imidazol-2-yl)benzamide] results in decreased expression of NF1 mRNA (PMID 27188386)
